Organism: Escherichia coli K-12 MG1655
Source: sRNATarBase 3

Repressed targets (1):
- ibsC, toxic peptide IbsC: mRNA target

Small RNA: sibC
Regulator gene: ncRNA
